RHEA:75907: ADP-L-glycero-beta-D-manno-heptose + L-seryl-[protein] = O-(L-glycero-alpha-D-manno-heptosyl)-L-seryl-[protein] + ADP + H(+)

Left side:
- ADP-L-glycero-beta-D-manno-heptose [ADP-L-glycero-β-D-manno-heptose(2−)]: CHEBI:61506; formula C17H25N5O16P2, charge -2; SMILES Nc1ncnc2c1ncn2[C@@H]1O[C@H](COP(=O)([O-])OP(=O)([O-])O[C@@H]2O[C@H]([C@@H](O)CO)[C@@H](O)[C@H](O)[C@@H]2O)[C@@H](O)[C@H]1O
- L-seryl-[protein]: GENERIC:9863; reactive part L-serine residue (CHEBI:29999)
Right side:
- O-(L-glycero-alpha-D-manno-heptosyl)-L-seryl-[protein]: GENERIC:18606; reactive part O-(L-glycero-alpha-D-manno-heptosyl)-L-serine residue (CHEBI:194483)
- ADP [ADP(3−)]: CHEBI:456216; formula C10H12N5O10P2, charge -3; SMILES Nc1ncnc2c1ncn2[C@@H]1O[C@H](COP(=O)([O-])OP(=O)([O-])[O-])[C@@H](O)[C@H]1O
- H(+) [hydron]: CHEBI:15378; formula H, charge 1; SMILES [H+]
Reaction SMILES (left to right): [H][C@]1([C@@H](O)CO)O[C@@H](OP(=O)([O-])OP(=O)([O-])OC[C@H]2O[C@@H](N3C=NC4=C(N)N=CN=C43)[C@H](O)[C@@H]2O)[C@@H](O)[C@@H](O)[C@@H]1O.*N[C@@H](CO)C(*)=O>>*N[C@@H](CO[C@H]1O[C@]([H])([C@@H](O)CO)[C@@H](O)[C@H](O)[C@@H]1O)C(*)=O.NC1=NC=NC2=C1N=CN2[C@@H]1O[C@H](COP(=O)([O-])OP(=O)([O-])[O-])[C@@H](O)[C@H]1O.[H+]
Status: approved, chemically balanced.

Enzymes curated in Swiss-Prot (2 proteins, 2 organisms):
- Escherichia coli: aah, Autotransporter heptosyltransferase Aah (Q93K96; physiological direction left-to-right; experimental; PMID:25211077, PMID:25310236, PMID:11442838)
- Citrobacter rodentium (strain ICC168) (Citrobacter freundii biotype 4280): ROD_p1111, Autotransporter heptosyltransferase BAHTCr (D2TV87; physiological direction left-to-right; curator inference; PMID:25211077)

Literature: PMID:25211077
